# single-stranded DNA-binding protein WHY3
KEGG ortholog K26560
Symbol: WHY3

## Genes in model organisms
Arabidopsis thaliana (thale cress): WHY3
